Enzyme: PRKDC
Species: Mus musculus
Database: iPTMnet
Note: the organism is that of the substrates

Substrates (phosphorylation sites) (4):
- Akt1 (Akt serine/threonine kinase 1): S473 (UniProt); PMID 12783884
- H2ax (H2A.X variant histone): S140 (UniProt); PMID 11242108
- Hsp90aa1 (heat shock protein 90, alpha (cytosolic), class A member 1): T5 (UniProt); T7 (UniProt); PMID 2507541
- Xrcc4 (X-ray repair complementing 4): S193 (UniProt); S254 (UniProt); S295 (UniProt); S307 (UniProt); S312 (UniProt); S319 (UniProt); S320 (UniProt); S53 (UniProt); T315 (UniProt); PMID 14599745
